Organism: Streptococcus pneumoniae (strain Hungary19A-6)

Sub-pathway: D-glyceraldehyde 3-phosphate and glycerone phosphate from D-tagatose 6-phosphate
Step 1 of 2: Tagatose-6-phosphate kinase, gene lacC (SPH_1309), UniProt B1IBZ5, EC 2.7.1.144
  D-tagatofuranose 6-phosphate + ATP = D-tagatofuranose 1,6-bisphosphate + ADP + H(+) [RHEA:12420]
  Evidence for the pathway: by sequence model

Pathway: D-tagatose 6-phosphate degradation (carbohydrate metabolism) in Streptococcus pneumoniae (strain Hungary19A-6).
